Curated chemical-gene interactions, Comparative Toxicogenomics Database
Organism: Rattus norvegicus

The compound results in increased activity of protein:
- Casp12, Casp3, Casp7, Casp8 (PMID 19899995)
- Ahr (PMID 11339718)
- Cyp1a1 (PMID 1316759)

The compound binds to protein:
- Ahr (PMID 3028605)

The compound results in increased expression of mRNA:
- Cyp1a1 (PMID 1316759)

Interactions in context:
- [the compound co-treated with GNMT protein] results in increased expression of CYP1A1 mRNA (PMID 9261130)

Compound: benzo(e)pyrene (MeSH C026487)
